Chemosensory processing in the taste – reward pathway
Chemosensory processing in the taste – reward pathway. Ranier Gutierrez, et al. Flavour Fragr J. ;26(4):231-238. PMC3126106, F3

The dotted arrow indicates the interaction between PLCβ2 and the endoplasmic reticulum (ER) is not direct but involves IP3 (not shown). EC cells, like some taste cells, contain synaptic vesicles with transmitters (yellow balls) and neuropeptides (green balls) that will bind to their receptors on nerve terminals (yellow and green rectangles, respectively) that in turn influence many physiological processes (see text). Also shown is the presence of TRPA1 ion channels that respond to a variety of spices and irritants. In addition, some of these cells also contain GPCR-odorant receptors and, other still to be identified receptors (“Others”).

Automatic matches of the figure's words to Homo sapiens gene names (unchecked): TRPA1, TRPM5, PLCB2
Automatic matches of the figure's words to Mus musculus gene names (unchecked): Trpa1, Trpm5, Plcb2
